LIN52 (Homo sapiens): relations recorded in Comparative Toxicogenomics Database
This database curates links between chemicals and genes. Its gene-to-gene pairs are inferred by rule, often only because both genes are linked to the same chemical, so the cited papers may not show a direct effect.

LIN52 has its state changed by AQP7 [PMID 11972053, 32406909]; AQP9 [PMID 11972053, 19341753, 32406909]; AS3MT [PMID 28537708, 32406909]; CTSL [PMID 23968587, 32406909]; GSTO1 [PMID 16930657, 32406909]; PNP [PMID 12928150, 19248796, 32406909]; SLCO1B1 [PMID 16479312, 32406909].
LIN52 is affected by 2,3,7,8-tetrachlorodibenzodioxine [PMID 22574217, 24680724]; FR900359 [PMID 37730182]; N(alpha)-methyl-L-tryptophan [PMID 31054353]; acrylamide [PMID 32763439]; all-trans-retinoic acid [PMID 33167477]; arsenite(3-) [PMID 32406909]; benzo[e]pyrene [PMID 30157460]; coumestrol [PMID 19167446]; crocidolite asbestos [PMID 29523930]; cylindrospermopsin [PMID 24921660]; doxorubicin [PMID 29803840]; methapyrilene [PMID 30157460]; methotrexate [PMID 24449571]; paracetamol [PMID 21420995]; urethane [PMID 28818685]; valproic acid [PMID 28001369, 29154799]; zoledronic acid [PMID 20977926].
LIN52 is in a complex with G3BP1.